ATP2A3
Organism: Homo sapiens
Identifier: Q93084
Protein name: Sarcoplasmic/endoplasmic reticulum calcium ATPase 3

Regulation collected from pathway and interaction resources:
Signalling regulators without a cited paper, each inhibits ATP2A3: ARLN, ELN, MLN, SLN [KEGG-MEDICUS]; PLN [KEGG-MEDICUS, Wang]
ETS1 (Protein C-ets-1) induces transcription of ATP2A3 [DoRothEA-A, ExTRI, GOA, NTNU.Curated, PAZAR, RegNetwork, SIGNOR, TRED, DoRothEA confidence A; PMID 12119294]
SP1 (Transcription factor Sp1) induces transcription of ATP2A3 [TRRUST, DoRothEA confidence D; PMID 22851172]
SP3 (Transcription factor Sp3) induces transcription of ATP2A3 [ExTRI, NTNU.Curated; PMID 16109482]
Binding partners, no direction known: CFTR [HINT, SPIKE; PMID 17110338, 26618866, 17145710]; NCK1 [DOMINO, SPIKE; PMID 17474147]

Intercellular roles and location: intracellular, receptor, transmembrane